mapre2 (ZFIN:ZDB-GENE-071004-41)
GO-CAM causal activity model. Organism: Danio rerio.

Annotated activities:
- mapre2 acts causally upstream of or within embryonic cranial skeleton morphogenesis [mutant phenotype: PMID 26637975]